Compound: Acetophenone
KEGG compound C07113
Also called: 1-Phenylethanone; Phenyl methyl ketone; Acetylbenzene; Methyl phenyl ketone

## Properties
- Formula: C8H8O
- Exact mass: 120.0575
- Mol weight: 120.15

## Reactions
- (S)-1-Phenylethanol + NAD+ <=> Acetophenone + NADH + H+ (R05352, EC 1.1.1.311)
- (S)-1-Phenylethanol + Oxygen + NADH + H+ <=> Acetophenone + NAD+ + 2 H2O (R05426, EC 1.14.12.12)
- 2 Acetophenone + Oxygen <=> 2 2-Hydroxyacetophenone (R05427, EC 1.14.12.12)
- 2 ATP + Acetophenone + HCO3- + H2O + H+ <=> 2 ADP + 2 Orthophosphate + 3-Oxo-3-phenylpropanoate (R05453, EC 6.4.1.8)

## Pathways
- Ethylbenzene degradation (map00642)
- Microbial metabolism in diverse environments (map01120)
- Degradation of aromatic compounds (map01220)

## Cross-references
- CAS: 98-86-2
- PubChem: 9324
- ChEBI: 27632
- KNApSAcK: C00002685
- PDB-CCD: AC0[PDBj]
- J-GLOBAL: J3.225E
